Relations of Homo sapiens ZBED5 in Comparative Toxicogenomics Database, through Pathway Commons

ZBED5 is affected by FR900359 [PMID 37730182]; Silver [PMID 26014281]; aflatoxin B1 [PMID 27153756]; all-trans-retinoic acid [PMID 23724009]; aristolochic acid A [PMID 33212167]; atrazine [PMID 22378314]; benzo[a]pyrene diol epoxide I [PMID 19150397]; bisphenol A [PMID 25047013, 25181051]; carbamazepine [PMID 25979313]; cobalt dichloride [PMID 19376846]; copper(II) sulfate [PMID 19549813]; cyclosporin A [PMID 25562108]; dicrotophos [PMID 28302478]; doxorubicin [PMID 29803840]; formaldehyde [PMID 20655997]; hydrogen peroxide [PMID 20044591]; ozone [PMID 35430440]; paracetamol [PMID 21420995]; quercetin [PMID 21632981]; trichostatin A [PMID 28542535]; urethane [PMID 28818685]; valproic acid [PMID 23179753, 25979313, 27188386].